Urate degradation in Rattus norvegicus (Rat)

Class: Purine metabolism

Sub-pathway: (S)-allantoin from urate
Step 1 of 3: Uricase, gene Uox, UniProt P09118, EC 1.7.3.3
  urate + O2 + H2O = 5-hydroxyisourate + H2O2 [RHEA:21368] PMID:1520291
  Regulation: Competitively inhibited by xanthine.
  Location: Peroxisome
  Evidence for the pathway: curator inference (PMID:1520291)
